# EPHA8
Organism: Homo sapiens
Identifier: P29322
Protein name: Ephrin type-A receptor 8

Regulation collected from pathway and interaction resources:
1. EFNA5 (Ephrin-A5) activates EPHA8 [CellCall, CellChatDB, CellPhoneDB, CellTalkDB, DLRP, EMBRACE, Fantom5, HPMR, HPRD, ICELLNET, Ramilowski2015, SIGNOR, STRING, SignaLink3, Wang, connectomeDB2020, iTALK; PMID 933086311416136, 15114347, 11416136, 9330863, 24003208, 11114742, 23331499, 9576626]
2. EFNA1 (Ephrin-A1) activates EPHA8 [CellCall, CellChatDB, CellPhoneDB, CellTalkDB, DLRP, EMBRACE, Fantom5, HPRD, ICELLNET, Ramilowski2015, SIGNOR, SignaLink3, connectomeDB2020, iTALK; PMID 10515610, 15114347, 24003208, 11114742, 17420126, 9576626, 23331499]
3. EFNA2 (Ephrin-A2) activates EPHA8 [CellCall, CellChatDB, CellPhoneDB, CellTalkDB, DLRP, EMBRACE, Fantom5, HPMR, ICELLNET, Ramilowski2015, SIGNOR, SignaLink3, Wang, connectomeDB2020, iTALK; PMID 9330863, 15114347, 24003208, 11114742, 23331499, 9576626]
4. EFNA3 (Ephrin-A3) activates EPHA8 [CellCall, CellChatDB, CellPhoneDB, CellTalkDB, DLRP, EMBRACE, Fantom5, HPMR, ICELLNET, Ramilowski2015, SIGNOR, SignaLink3, Wang, connectomeDB2020, iTALK; PMID 9330863, 15114347, 24003208, 11114742, 23331499, 9576626]
5. EFNA4 (Ephrin-A4) activates EPHA8 [CellCall, CellChatDB, CellPhoneDB, CellTalkDB, DLRP, EMBRACE, Fantom5, HPRD, ICELLNET, Ramilowski2015, SignaLink3, connectomeDB2020, iTALK; PMID 10515610, 15114347, 24003208, 11114742, 23331499, 9576626]
6. EFNA4-EFNA3 acts on EPHA8 [EMBRACE, Ramilowski2015; PMID 9330863]
7. EFNB2 (Ephrin-B2) acts on EPHA8 [Cellinker; PMID 32589946]
8. EPHA8 (Ephrin type-A receptor 8) activates EPHA8 [HPRD, Kinexus, PhosphoSite, SIGNOR, iPTMnet, phosphoELM; PMID 10498895]
9. AR (Androgen receptor) regulates transcription of EPHA8 [HTRIdb; PMID 20610535]
10. MEIS2 (Homeobox protein Meis2) induces transcription of EPHA8 [ExTRI, NTNU.Curated; PMID 17178831]
11. NFIA (Nuclear factor 1 A-type) induces transcription of EPHA8 [SIGNOR; PMID 31838646]
12. NFIB (Nuclear factor 1 B-type) induces transcription of EPHA8 [SIGNOR; PMID 31838646]
13. NFIX (Nuclear factor 1 X-type) induces transcription of EPHA8 [SIGNOR; PMID 31838646]
14. Small molecules without a cited paper, each acts on EPHA8: 24821094, 3081361, 71226662 [CancerDrugsDB]
15. Phosphorylation at Tyr616 by EPHA8 [HPRD, KEA, SIGNOR, phosphoELM; PMID 10498895]
16. Phosphorylation at Tyr839 by EPHA8 [HPRD, KEA, SIGNOR, phosphoELM; PMID 10498895]

Intercellular roles and location: adhesion, cell adhesion, cell surface, cell surface ligand, extracellular, intracellular, plasma membrane, plasma membrane transmembrane, receptor, transmembrane, transmembrane predicted
SignaLink pathways: Receptor tyrosine kinase